Organism: Bacillus subtilis 168
Source: SubtiWiki

Genes in order:
1. nrgA (BSU_36510): ammonium transporter
2. nrgB (BSU_36520): nitrogen-regulated PII protein

Sigma factor: sigA
Activated by: tnrA

Operon: nrgA to nrgB operon
